Rnf168 (MGI:MGI:1917488)
Organism: Mus musculus
Type: Gene Ontology causal activity model

Annotated activities:
- Rnf168 acts causally upstream of or within regulation of protein localization [mutant phenotype: PMID 24217620]
- Rnf168 acts causally upstream of or within cellular response to UV [direct assay: PMID 24217620]
Other statements:
- Rnf168 (part of DNA repair complex) [direct assay: PMID 24217620]
- Rnf168 (part of protein-containing complex) [sequence orthology: PMID 24217620]